Organism: Tropheryma whipplei (strain Twist) (Whipple's bacillus)

Member: Phosphatidylglycerol--prolipoprotein diacylglyceryl transferase, gene lgt (TWT_309), UniProt Q820B8, EC 2.5.1.145
  L-cysteinyl-[prolipoprotein] + a 1,2-diacyl-sn-glycero-3-phospho-(1'-sn-glycerol) = an S-1,2-diacyl-sn-glyceryl-L-cysteinyl-[prolipoprotein] + sn-glycerol 1-phosphate + H(+) [RHEA:56712]
  Location: Cell membrane; Multi-pass membrane protein
  Evidence for the pathway: by sequence model

Pathway: lipoprotein biosynthesis (diacylglyceryl transfer) (protein modification) in Tropheryma whipplei (strain Twist) (Whipple's bacillus).
